enviPath rule 2-Halo-cis,cis-muconate > trans-Dienelactone derivative: [#8-:1]-[#6:2](=[O:11])\[#6:7]=[#6:8]/[#6:3]([H])=[#6:5](/Cl)-[#6:6](-[#8-:10])=[O:9]>>[#8-:10]-[#6:6](=[O:9])\[#6:5]=[#6:3]-1/[#8:1]-[#6:2](=[O:11])-[#6:7]=[#6:8]-1

[#8-:1]-[#6:2](=[O:11])\[#6:7]=[#6:8]/[#6:3]([H])=[#6:5](/Cl)-[#6:6](-[#8-:10])=[O:9]
[#8-:10]-[#6:6](=[O:9])\[#6:5]=[#6:3]-1/[#8:1]-[#6:2](=[O:11])-[#6:7]=[#6:8]-1